Selenocysteinyl-tRNA(Sec) biosynthesis in Pseudomonas entomophila (strain DSM 28517 / CCUG 61470 / CECT 7985 / L48)

Class: Aminoacyl-tRNA biosynthesis

Sub-pathway: L-seryl-tRNA(Sec) from L-serine and tRNA(Sec)
Step 1 of 1: Serine--tRNA ligase, gene serS (PSEEN2216), UniProt Q1IBD0, EC 6.1.1.11
  tRNA(Ser) + L-serine + ATP = L-seryl-tRNA(Ser) + AMP + diphosphate + H(+) [RHEA:12292]
  tRNA(Sec) + L-serine + ATP = L-seryl-tRNA(Sec) + AMP + diphosphate + H(+) [RHEA:42580]
  Location: Cytoplasm
  Evidence for the pathway: by sequence model

Sub-pathway: selenocysteinyl-tRNA(Sec) from L-seryl-tRNA(Sec) (bacterial route)
Step 1 of 1: L-seryl-tRNA(Sec) selenium transferase, gene selA (PSEEN0568), UniProt Q1IFP3, EC 2.9.1.1
  L-seryl-tRNA(Sec) + selenophosphate + H(+) = L-selenocysteinyl-tRNA(Sec) + phosphate [RHEA:22728]
  Cofactors: pyridoxal 5'-phosphate
  Location: Cytoplasm
  Evidence for the pathway: by sequence model
